3,3',5,5'-tetramethylbenzidine
Homo sapiens, Comparative Toxicogenomics Database, MeSH C021758

Interactions in context:
- 3-nitrobenzhydrazide inhibits the reaction [MPO protein results in increased oxidation of 3,3',5,5'-tetramethylbenzidine] (PMID 7772042)
- 4-aminobenzhydrazide inhibits the reaction [MPO protein results in increased oxidation of 3,3',5,5'-tetramethylbenzidine] (PMID 7772042)
- 4-methoxybenzohydrazide inhibits the reaction [MPO protein results in increased oxidation of 3,3',5,5'-tetramethylbenzidine] (PMID 7772042)
- benzoylhydrazine inhibits the reaction [MPO protein results in increased oxidation of 3,3',5,5'-tetramethylbenzidine] (PMID 7772042)
- MPO protein results in increased oxidation of 3,3',5,5'-tetramethylbenzidine (PMID 7772042)
